H2BC12 (histone cluster 1, H2bk)
Signalling relations curated in SPIKE. Organism: Homo sapiens.

- Member of: H2B (family)